Small molecule inhibitors targeting the PD-1/PD-L1 signaling pathway
Small molecule inhibitors targeting the PD-1/PD-L1 signaling pathway. Qian Wu, et al. Acta Pharmacol Sin. 2021 Jan;42(1):1-9. PMC7921448, F1

Immune checkpoint PD-1/PD-L1 signaling pathway. Binding of PD-1 and PD-L1 causes phosphorylation of the ITIMs and ITSMs in the intracellular domain of PD-1, which recruits tyrosine acid phosphatase SHP-2 to suppress PI3K/AKT, Ras/MAPK/ERK signaling pathway, ultimately leading to death of T cell
